1-Hexadecanoyl-2-(9Z-octadecenoyl)-sn-glycero-3-phosphoethanolamine (cpd09690) in ModelSEED biochemistry

formula C39H76NO8P, charge 0, mass 717.0; SMILES CCCCCCCC/C=C\CCCCCCCC(=O)O[C@H](COC(=O)CCCCCCCCCCCCCCC)COP(=O)([O-])OCC[NH3+]; InChIKey FHQVHHIBKUMWTI-OTMQOFQLSA-N

Synonyms: 1-16:0-2-18:1-phosphatidylethanolamine; 1-hexadecanoyl-2-oleoyl-sn-glycero-3-phosphoethanolamine zwitterion; 1-palmitoyl-2-oleoyl-GPE; 1-palmitoyl-2-oleoyl-sn-glycero-3-phosphoethanolamine zwitterion; 16:0-18:1-PE; 2-azaniumylethyl (2R)-3-(hexadecanoyloxy)-2-[(9Z)-octadec-9-enoyloxy]propyl phosphate; GPE(16:0/18:1(9Z)); GPE(16:0/18:1)

KEGG C13877; MetaCyc CPD-8283; ChEBI 73007

Formed in:
- H2O [inside] + ATP [inside] + 1-Hexadecanoyl-2-(9Z-octadecenoyl)-sn-glycero-3-phosphoethanolamine [inside] => ADP [inside] + Phosphate [inside] + H+ [inside] + 1-Hexadecanoyl-2-(9Z-octadecenoyl)-sn-glycero-3-phosphoethanolamine [outside] (rxn18243, EC 3.6.3.1)
- H+ + 1-Hexadecanoyl-2-(9Z-octadecenoyl)-sn-glycero-3-phosphoserine => CO2 + 1-Hexadecanoyl-2-(9Z-octadecenoyl)-sn-glycero-3-phosphoethanolamine (rxn36960, EC 4.1.1.65)
- Oleoyl-CoA + 1-16:0-lysoPE <=> CoA + 1-Hexadecanoyl-2-(9Z-octadecenoyl)-sn-glycero-3-phosphoethanolamine (rxn50457)
- CDPethanolamine + 1-Hexadecanoyl-2-(9Z-octadecenoyl)-sn-glycerol <=> CMP + H+ + 1-Hexadecanoyl-2-(9Z-octadecenoyl)-sn-glycero-3-phosphoethanolamine (rxn53667)
- Palmitoyl-CoA + 2-(9Z-octadecenoyl)-sn-glycero-3-phosphoethanolamine <=> CoA + 1-Hexadecanoyl-2-(9Z-octadecenoyl)-sn-glycero-3-phosphoethanolamine (rxn56954)
Consumed in:
- L-Serine + 1-Hexadecanoyl-2-(9Z-octadecenoyl)-sn-glycero-3-phosphoethanolamine <=> Aminoethanol + 1-Hexadecanoyl-2-(9Z-octadecenoyl)-sn-glycero-3-phosphoserine (rxn23677, EC 2.7.8.29)
- 1-Hexadecanoyl-2-(9Z-octadecenoyl)-sn-glycero-3-phosphoethanolamine + N-(acetyl)-sphing-4-enine <=> 1-16:0-lysoPE + 1-(9Z-octadecenoyl)-N-(acetyl)-sphing-4-enine (rxn50886)
- 1-Hexadecanoyl-2-(9Z-octadecenoyl)-sn-glycero-3-phosphoethanolamine + N-(acetyl)-sphing-4-enine <=> 1-hexadecanoyl-N-(acetyl)-sphing-4-enine + 2-(9Z-octadecenoyl)-sn-glycero-3-phosphoethanolamine (rxn50887)
- H2O + 1-Hexadecanoyl-2-(9Z-octadecenoyl)-sn-glycero-3-phosphoethanolamine => H+ + Oleate + 1-16:0-lysoPE (rxn51276)
- 1-Hexadecanoyl-2-(9Z-octadecenoyl)-sn-glycero-3-phosphoethanolamine + an N-acylsphing-4-enine <=> Ceramide phosphoethanolamine + 1-Hexadecanoyl-2-(9Z-octadecenoyl)-sn-glycerol (rxn51391)
- H2O + 1-Hexadecanoyl-2-(9Z-octadecenoyl)-sn-glycero-3-phosphoethanolamine => H+ + Palmitate + 2-(9Z-octadecenoyl)-sn-glycero-3-phosphoethanolamine (rxn52030)